3-ketoacyl-CoA synthase ELO1 (Elongation of fatty acids protein 1, ELO1, UniProt P39540)

Organism: Saccharomyces cerevisiae S288C
EC: 2.3.1.199

Reactions catalysed:
Palmityl-CoA + Malonyl-CoA + Hydrogen Ion => Carbon dioxide + 3-Oxooctadecanoyl-CoA + Coenzyme A
Stearoyl-CoA + Hydrogen Ion + Malonyl-CoA => 3-oxoicosanoyl-CoA + Coenzyme A + Carbon dioxide
Eicosanoyl-CoA + Malonyl-CoA + Hydrogen Ion => Coenzyme A + Carbon dioxide + 3-oxodocosanoyl-CoA
Docosanoyl-CoA + Malonyl-CoA + Hydrogen Ion => Coenzyme A + Carbon dioxide + 3-oxotetracosanoyl-CoA
Tetracosanoyl-CoA + Malonyl-CoA + Hydrogen Ion => Coenzyme A + Carbon dioxide + 3-oxohexacosanoyl-CoA

Function:
Component of a microsomal membrane bound medium-chain fatty acid elongation system, which extends medium-chain-length fatty acids to long-chain fatty acids. Component of elongase I, which extends 12-16-carbon fatty acyl-CoAs such as lauroyl-CoA to 14-18-carbon fatty acids by incorporation of malonyl-CoA.